Nialamide
Homo sapiens, Comparative Toxicogenomics Database, MeSH D009526

Nialamide results in decreased activity of protein:
- CYP1B1 (PMID 33814510)

Interactions in context:
- Nialamide inhibits the reaction [SLC47A1 protein results in increased uptake of 1-Methyl-4-phenylpyridinium] (PMID 22419765)
- Nialamide inhibits the reaction [SLC47A2 protein results in increased uptake of 1-Methyl-4-phenylpyridinium] (PMID 22419765)
